# C1b-C1b:N5y+*-*+O2b:C8y-C8y
KEGG reaction class RC03397 (atom-type changes at the reaction centre, the different atoms and the matched atoms)

Substrate-product pairs:
Thiamin monophosphate / 4-Amino-5-hydroxymethyl-2-methylpyrimidine diphosphate

Reactions:
4-Amino-5-hydroxymethyl-2-methylpyrimidine diphosphate + 4-Methyl-5-(2-phosphooxyethyl)thiazole <=> Diphosphate + Thiamin monophosphate (R03223)
4-Amino-5-hydroxymethyl-2-methylpyrimidine diphosphate + 2-(2-Carboxy-4-methylthiazol-5-yl)ethyl phosphate <=> Thiamin monophosphate + Diphosphate + CO2 (R10712)
4-Amino-5-hydroxymethyl-2-methylpyrimidine diphosphate + 2-[(2R,5Z)-2-Carboxy-4-methylthiazol-5(2H)-ylidene]ethyl phosphate <=> Diphosphate + Thiamin monophosphate + CO2 (R11312)

Pathways:
Thiamine metabolism (rn00730)
Metabolic pathways (rn01100)
Biosynthesis of cofactors (rn01240)

Orthologs:
thiamine-phosphate pyrophosphorylase [EC:2.5.1.3] (K00788)
hydroxymethylpyrimidine kinase / phosphomethylpyrimidine kinase / thiamine-phosphate diphosphorylase [EC:2.7.1.49 2.7.4.7 2.5.1.3] (K14153)
thiamine-phosphate diphosphorylase / hydroxyethylthiazole kinase [EC:2.5.1.3 2.7.1.50] (K14154)
hydroxymethylpyrimidine kinase / phosphomethylpyrimidine kinase / thiamine-phosphate diphosphorylase [EC:2.7.1.49 2.7.4.7 2.5.1.3] (K21219)
thiamine-phosphate diphosphorylase [EC:2.5.1.3] (K21220)
